Losartan
Homo sapiens, Comparative Toxicogenomics Database, MeSH D019808

Losartan results in decreased expression of mRNA:
- IL6, POSTN, TGFB1, TNC (PMID 32947957)
- F3, VEGFA (PMID 22188725)
- SLC22A12 (PMID 20486468)

Losartan results in decreased expression of protein:
- EDN1, TGFB1 (PMID 11369837)
- F3, VEGFA (PMID 22188725)
- AMBP (PMID 16303729)

Losartan results in decreased activity of protein:
- ABCB11 (PMID 23956101)
- AGT (PMID 15361886)
- AGTR1 (PMID 9124547)
- SLC22A12 (PMID 20486468)

Losartan results in increased expression of mRNA:
- CD36 (PMID 22124178)
- CYP1A1 (PMID 9860486)
- ENG (PMID 32947957)

Losartan results in increased expression of protein:
- AGT (PMID 10082498)
- ENG (PMID 32947957)

Losartan results in decreased secretion of protein:
- ICAM1 (PMID 10517737)
- TGFB1 (PMID 17330452)

Losartan binds to protein:
- ALB (PMID 27470663)

Losartan binds to protein modified form:
- ALB (PMID 27470663)

Losartan results in increased activity of protein:
- REN (PMID 7965263)

Losartan results in decreased phosphorylation of protein:
- STAT3 (PMID 33380422)

Losartan results in decreased expression of protein modified form:
- TGFB1 (PMID 32947957)

Interactions in context:
- Losartan inhibits the reaction [ABCB11 protein results in increased transport of Taurocholic Acid] (PMID 24014644)
- Losartan inhibits the reaction [AGT protein results in increased expression of ACE protein] (PMID 28578904)
- Losartan inhibits the reaction [AGT protein results in increased expression of ACTA2 protein] (PMID 28578904)
- ICG 001 promotes the reaction [Losartan inhibits the reaction [AGT protein results in increased expression of MMP7 protein]] (PMID 28578904)
- ICG 001 promotes the reaction [Losartan inhibits the reaction [AGT protein results in increased expression of SNAI1 protein]] (PMID 28578904)
- [Losartan co-treated with ICG 001] inhibits the reaction [AGT protein results in decreased expression of NPHS2 protein] (PMID 28578904)
- [Losartan co-treated with ICG 001] inhibits the reaction [AGT protein results in increased expression of S100A4 protein] (PMID 28578904)
- Losartan inhibits the reaction [AGT protein affects the localization of CTNNB1 protein] (PMID 28578904)
- Losartan inhibits the reaction [[AGT protein modified form co-treated with Ascorbic Acid co-treated with Copper Sulfate] results in increased chemical synthesis of [4-hydroxy-2-nonenal binds to AGT protein modified form]] (PMID 31144504)
- Losartan inhibits the reaction [[AGT protein modified form co-treated with Ascorbic Acid co-treated with Copper Sulfate] results in increased chemical synthesis of [pyruvamide binds to AGT protein modified form]] (PMID 31144504)
- Losartan inhibits the reaction [AGT protein modified form promotes the reaction [[Shiga Toxin 1 co-treated with TNF protein] results in increased activity of F3 protein]] (PMID 18060435)
- Losartan inhibits the reaction [AGT protein modified form results in decreased secretion of Nitric Oxide] (PMID 17666345)
- Losartan inhibits the reaction [AGT protein modified form results in increased expression of EDN1 protein] (PMID 17666345)
- Losartan inhibits the reaction [AGT protein promotes the reaction [[Medroxyprogesterone Acetate co-treated with Bucladesine] results in increased secretion of PRL protein]] (PMID 36682589)
- Losartan inhibits the reaction [AGT protein results in decreased expression of CDH1 protein] (PMID 28578904)
- Losartan inhibits the reaction [AGT protein results in decreased expression of HMOX1 protein] (PMID 28578904)
- Losartan inhibits the reaction [AGT protein results in decreased expression of NFE2L2 protein] (PMID 28578904)
- Losartan inhibits the reaction [AGT protein results in increased abundance of Aldosterone] (PMID 8952583)
- Losartan inhibits the reaction [AGT protein results in increased expression of AGT protein] (PMID 28578904)
- Losartan inhibits the reaction [AGT protein results in increased expression of AGTR1A protein] (PMID 28578904)
- Losartan inhibits the reaction [AGT protein results in increased expression of and results in increased activity of CTNNB1 protein] (PMID 28578904)
- Losartan inhibits the reaction [AGT protein results in increased expression of CCL2 protein] (PMID 28578904)
- Losartan inhibits the reaction [AGT protein results in increased expression of COL3A1 protein] (PMID 28578904)
- Losartan inhibits the reaction [AGT protein results in increased expression of CTNNB1 mRNA] (PMID 28578904)
- Losartan inhibits the reaction [AGT protein results in increased expression of MMP7 protein] (PMID 28578904)
- Losartan inhibits the reaction [AGT protein results in increased expression of PTGS2 protein] (PMID 28578904)
- Losartan inhibits the reaction [AGT protein results in increased expression of REN protein] (PMID 28578904)
- Losartan inhibits the reaction [AGT protein results in increased expression of S100A4 protein] (PMID 28578904)
- Losartan inhibits the reaction [AGT protein results in increased expression of SNAI1 protein] (PMID 28578904)
- Losartan inhibits the reaction [AGT protein results in increased expression of TWIST1 protein] (PMID 28578904)
- Losartan inhibits the reaction [AGT protein results in increased expression of VIM protein] (PMID 28578904)
- Losartan inhibits the reaction [AGT protein results in increased expression of WNT1 mRNA] (PMID 28578904)
- Losartan inhibits the reaction [AGT protein results in increased expression of WNT1 protein] (PMID 28578904)
- Losartan inhibits the reaction [AGT protein results in increased secretion of CXCL8 protein] (PMID 36682589)
- Losartan inhibits the reaction [AGT protein results in increased secretion of ICAM1 protein] (PMID 10517737)
- Losartan inhibits the reaction [AGT protein results in increased secretion of MMP2 protein] (PMID 36682589)
- Losartan promotes the reaction [AGT protein results in increased expression of VEGFA mRNA] (PMID 17481528)
- Losartan promotes the reaction [AGT protein results in increased secretion of VEGFA protein] (PMID 17481528)
- Losartan promotes the reaction [ICG 001 inhibits the reaction [AGT protein results in increased expression of COL3A1 protein]] (PMID 28578904)
- Losartan promotes the reaction [ICG 001 inhibits the reaction [AGT protein results in increased expression of MMP7 protein]] (PMID 28578904)
- Losartan promotes the reaction [ICG 001 inhibits the reaction [AGT protein results in increased expression of SNAI1 protein]] (PMID 28578904)
- [Losartan results in decreased activity of AGTR1 protein] which results in increased expression of AGT protein alternative form (PMID 9124547)
- Losartan binds to and results in decreased activity of AGTR1 protein (PMID 10821809, 15807884)
- [Losartan results in decreased activity of AGTR1 protein] which results in decreased abundance of Aldosterone (PMID 9124547)
- [Losartan results in decreased activity of AGTR1 protein] which results in increased expression of REN protein (PMID 9124547)
- benazepril promotes the reaction [Losartan results in decreased expression of AMBP protein] (PMID 16303729)
- Losartan promotes the reaction [benazepril results in decreased expression of AMBP protein] (PMID 16303729)
- T 0070907 inhibits the reaction [Losartan results in increased expression of CD36 mRNA] (PMID 22124178)
- Losartan inhibits the reaction [KRAS protein mutant form results in increased expression of CDKN1A protein] (PMID 33380422)
- Losartan inhibits the reaction [KRAS protein mutant form results in increased expression of CDKN2A protein] (PMID 33380422)
- CYP2C9 gene mutant form inhibits the reaction [CYP2C9 protein results in increased hydroxylation of Losartan] (PMID 25994031, 25994031)
- CYP2C9 protein affects the metabolism of Losartan (PMID 20405111, 21321060)
- CYP2C9 protein results in increased hydroxylation of Losartan (PMID 25994031)
- CYP2C9 protein results in increased metabolism of Losartan (PMID 19082874, 19715737, 20716633)
- Resveratrol inhibits the reaction [CYP2C9 protein results in increased metabolism of Losartan] (PMID 20716633)
- Losartan inhibits the reaction [[Shiga Toxin 1 co-treated with TNF protein] results in increased activity of F3 protein] (PMID 18060435)
- Losartan inhibits the reaction [IL1A protein results in increased expression of VEGFA mRNA] (PMID 17299153)
- Losartan inhibits the reaction [IL1A protein results in increased expression of VEGFA protein] (PMID 17299153)
- Losartan inhibits the reaction [Particulate Matter results in increased phosphorylation of MAPK1 protein] (PMID 16079071)
- Losartan inhibits the reaction [Particulate Matter results in increased phosphorylation of MAPK3 protein] (PMID 16079071)
- Losartan promotes the reaction [Hydrochlorothiazide results in increased expression of REN protein] (PMID 12569265)
- Losartan inhibits the reaction [SLC10A1 protein results in increased uptake of Taurocholic Acid] (PMID 34079822)
- Losartan inhibits the reaction [SLC10A1 protein results in increased uptake of Taurolithocholic Acid] (PMID 34079822)
- Losartan inhibits the reaction [SLC10A6 protein results in increased uptake of Dehydroepiandrosterone Sulfate] (PMID 34079822)
- Losartan inhibits the reaction [SLC10A6 protein results in increased uptake of Taurolithocholic Acid] (PMID 34079822)
- [Losartan results in decreased activity of SLC22A12 protein] which results in decreased abundance of Uric Acid (PMID 18670416)
- SLC22A12 protein affects the susceptibility to Losartan (PMID 18670416)
- Losartan inhibits the reaction [SLC22A9 protein results in increased uptake of estrone sulfate] (PMID 17132213)
- Losartan affects the reaction [Lipopolysaccharides results in increased secretion of TNF protein] (PMID 22124178)
- Losartan inhibits the reaction [Lipopolysaccharides results in increased expression of TNF mRNA] (PMID 22124178)
- Losartan inhibits the reaction [TNF protein results in increased expression of VEGFA mRNA] (PMID 17299153)
- Losartan inhibits the reaction [TNF protein results in increased expression of VEGFA protein] (PMID 17299153)
- T 0070907 inhibits the reaction [Losartan inhibits the reaction [Lipopolysaccharides results in increased expression of TNF mRNA]] (PMID 22124178)

Effects on cell and tissue processes:
- Losartan results in increased apoptotic process, in Pancreas, Pancreatic Stellate Cells (PMID 16425421)
- Losartan inhibits the reaction [KRAS protein mutant form results in increased beta-galactosidase activity], in Embryo, Mammalian, Fibroblasts (PMID 33380422)
- Losartan inhibits the reaction [KRAS protein mutant form results in increased beta-galactosidase activity], in Bronchi, Epithelial Cells (PMID 33380422)
- Losartan inhibits the reaction [bisphenol A results in increased cell population proliferation], in Aorta, Myocytes, Smooth Muscle, Cell Line (PMID 30677511)
- Losartan results in decreased cell population proliferation, in Pancreas, Cell Line, Tumor (PMID 17481528)
- Losartan results in decreased cell population proliferation, in A549 Cells (PMID 33380422)
- Losartan results in decreased cell population proliferation, in Lung, Cell Line, Tumor (PMID 33380422)
- ruxolitinib inhibits the reaction [Losartan results in decreased cell population proliferation], in Lung, Cell Line, Tumor (PMID 33380422)
- Losartan affects glomerular filtration, in Kidney (PMID 11369837)
- [Losartan co-treated with Hydrochlorothiazide] results in decreased glomerular filtration, in Cardiovascular System (PMID 19698011)
- Losartan results in decreased glomerular filtration, in Cardiovascular System (PMID 19698011)
- Losartan results in decreased glomerular filtration, in Kidney (PMID 11903420)
- Losartan inhibits the reaction [[KRAS protein mutant form affects hydrogen peroxide metabolic process] which results in increased abundance of Hydrogen Peroxide], in Embryo, Mammalian, Fibroblasts (PMID 33380422)
- Losartan results in decreased membrane lipid catabolic process (PMID 17222813)
- Hydrochlorothiazide promotes the reaction [Losartan results in decreased regulation of blood pressure], in Cardiovascular System (PMID 14643578, 16169319, 19698011)
- Indomethacin inhibits the reaction [Losartan results in decreased regulation of blood pressure], in Cardiovascular System (PMID 10988282)
- [Losartan co-treated with Hydrochlorothiazide] results in decreased regulation of blood pressure, in Cardiovascular System (PMID 10915394)
- Losartan inhibits the reaction [AGT protein results in increased regulation of blood pressure], in Cardiovascular System (PMID 8952583)
- Losartan promotes the reaction [Hydrochlorothiazide results in decreased regulation of blood pressure], in Cardiovascular System (PMID 14643578)
- [Losartan results in decreased activity of AGTR1 protein] which results in decreased regulation of blood pressure, in Arteries (PMID 9124547)
- Losartan results in decreased regulation of blood pressure, in Cardiovascular System (PMID 10904241, 10988282, 11011337)
- Losartan results in decreased regulation of blood pressure, in Brachial Artery (PMID 12460706)
- Losartan affects regulation of heart rate, in Heart (PMID 15674406, 18068613)
- Losartan results in decreased regulation of organ growth, in Heart Ventricles (PMID 11011337, 15674406)
- Losartan affects vasoconstriction, in Brachial Artery (PMID 15295720)
- Losartan inhibits the reaction [AGT protein alternative form results in increased vasoconstriction], in Brachial Artery (PMID 7505360)
- Losartan promotes the reaction [Norepinephrine results in increased vasoconstriction], in Forearm, Blood Vessels (PMID 17186003)
- Losartan results in decreased vasoconstriction, in Shoulder, Arteries (PMID 10979640)
- Losartan promotes the reaction [Nitroglycerin results in increased vasodilation], in Shoulder, Arteries (PMID 10979640)
- Losartan results in increased vasodilation, in Blood Vessels (PMID 17993594, 7965263)
- Losartan results in increased vasodilation, in Arteries (PMID 8403307)
- Losartan results in increased vasodilation, in Forearm, Blood Vessels (PMID 9813557)
- [Rifampin results in increased xenobiotic catabolic process] which results in increased metabolism of Losartan, in Hepatocytes, Cell Line, Tumor (PMID 27917125)
- [Rifampin results in increased xenobiotic catabolic process] which results in increased metabolism of Losartan, in Hepatocytes, Cells, Cultured (PMID 27917125)
- [Rifampin results in increased xenobiotic catabolic process] which results in increased metabolism of Losartan, in Blood (PMID 27917125)
